Relations of Homo sapiens ADAMTS17 in Comparative Toxicogenomics Database, through Pathway Commons
This database curates links between chemicals and genes. Its gene-to-gene pairs are inferred by rule, often only because both genes are linked to the same chemical, so the cited papers may not show a direct effect.

ADAMTS17 has its expression controlled by NOG [PMID 27188386].
ADAMTS17 is affected by Aflatoxin B2 alpha [PMID 30157460]; CGP 52608 [PMID 28238834]; O-methyleugenol [PMID 32234424]; aflatoxin B1 [PMID 20106945, 30157460, 32234424]; atrazine [PMID 22378314]; benzo[a]pyrene [PMID 26001963, 27901495, 30157460, 32234424]; benzo[e]pyrene [PMID 30157460]; bisphenol A [PMID 31601247]; cyclosporin A [PMID 27989131]; dorsomorphin [PMID 27188386]; doxorubicin [PMID 30031762]; entinostat [PMID 26272509, 27188386]; fulvestrant [PMID 31601247]; iron dichloride [PMID 35984750]; methapyrilene [PMID 30157460]; methylmercury chloride [PMID 28001369]; niclosamide [PMID 36318118]; panobinostat [PMID 27188386]; propanal [PMID 26079696]; trichostatin A [PMID 24935251, 26272509, 27188386]; urethane [PMID 28818685]; valproic acid [PMID 23179753, 24383497, 24935251, 25979313, 26272509, 27188386 and 2 more]; vorinostat [PMID 26272509, 27188386].
ADAMTS17 is in a complex with RORA.